Ortholog: tripartite motif-containing protein 15
KEGG ortholog K12005
Symbol: TRIM15

[Functional classification]
  KEGG Orthology (KO) > Brite Hierarchies > Protein families: genetic information processing > Ubiquitin system
  Ubiquitin system > Ubiquitin ligases (E3) > Single Ring-finger type E3 > TRIM/RBCC proteins

[Genes in model organisms]
  Homo sapiens (human): TRIM15
  Mus musculus (house mouse): Trim15
  Rattus norvegicus (rat): Trim15

[References]
  Harada H et al. HERF1, a novel hematopoiesis-specific RING finger protein, is required for terminal differentiation of erythroid cells. Mol Cell Biol 19:3808-15 (1999) doi:10.1128/MCB.19.5.3808
